Ascomycin biosynthetic gene cluster (DoBISCUIT)

Organism: Streptomyces hygroscopicus subsp. ascomyceticus; strain ATCC 14891 (=NBRC 13981)

Genes, in cluster order
- fkbW (Asco_00010, AF235504 1836-412, -): hypothetical protein. 5.4 hypothetical protein
- fkbU (Asco_00020, AF235504 3579-2020, -): putative poly(3-hydroxybutyrate) depolymerase. ethylmalonyl-CoA; 2.1 modification addition of extender units
  PMID 10863099: The FK520 gene cluster of Streptomyces hygroscopicus var. ascomyceticus (ATCC 14891) contains genes for biosynthesis of unusual polyketide extender units. (Gene. , 2000) Curator's comment: FK520 gene clusterの報告。 fkbU: polyhydroxybutyrate depolymerase ethylmalonyl-CoAの作成に関与する。 polyhydroxybutyrate depolymeraseはpolyhydroxybutyrateから3-hydroxybutyrateへ分解。 この3-hydroxybutyrateは、cluster内には見当たらないがS.hygroscopicusにはある可能性があるというCoA ligaseによって3-hydroxybutyryl-CoAとなる。 他では一次代謝産物acetoacetyl-CoAの還元から3-hydroxybutyryl-CoAはもたらされるとされるが、この株ではpolyhydroxybutyrate分解が優性ルートであるかもしれない。 実験的な裏づけはなし。 Related Reference ACC P52090 PmId PMID 8269961: Cloning and characterization of the poly(hydroxyalkanoic acid)-depolymerase gene locus, phaZ1, of Pseudomonas lemoignei and its gene product. (Eur J Biochem. , 1993) Curator's comment: 14th(P52090) 50%, 9e-81 Pseudomonas lemoignei_phaZ1 Poly(3-hydroxyalkanoate) depolymerase C(PHA depolymerase)(EC 3.1.1.-) synonym: PHB depolymerase phaZ1-phaZ4 recombinant strainsは高活性なpoly(3-hydroxybutyric acid) depolymerase (PHB depolymerase)を分泌し、PHB顆粒を含んだ不透明な培地で大きな半透明のhalosを産生した。 ACC P12625 PmId PMID 2644188: Cloning, nucleotide sequence, and expression in Escherichia coli of the gene for poly(3-hydroxybutyrate) depolymerase from Alcaligenes faecalis. (J Bacteriol. , 1989) Curator's comment: 57th(P12625) 35%, 9e-46 Burkholderia pickettii_gene nameなし Poly(3-hydroxybutyrate) depolymerase(PHB depolymerase)(EC 3.1.1.75) PHB_ALCFA→PHB_BURPIにentry nameが変更になっている。変わる前から論文の登録
- fkbR2 (Asco_00030, AF235504 4496-3969, -): hypothetical protein. 5.4 hypothetical protein
  note: transcription regulator
  PMID 10863099: The FK520 gene cluster of Streptomyces hygroscopicus var. ascomyceticus (ATCC 14891) contains genes for biosynthesis of unusual polyketide extender units. (Gene. , 2000) Curator's comment: FK520 gene clusterの報告。 fkbR2: transcription regulator PKSの左側にあるputative regulatory genesはfkbR1, R2の2つ。 fkbR2が最も近い関係にあるのはmonoamine oxidase(Mao) regulatory proteinsに代表されるタンパクのfamily。
- fkbR1 (Asco_00040, AF235504 5488-4595, -): putative LysR family transcriptional regulator. 4.1 transcriptional regulator
  note: transcription regulator
  PMID 10863099: The FK520 gene cluster of Streptomyces hygroscopicus var. ascomyceticus (ATCC 14891) contains genes for biosynthesis of unusual polyketide extender units. (Gene. , 2000) Curator's comment: FK520 gene clusterの報告。 fkbR1: LysR family regulator PKSの左側にあるputative regulatory genesはfkbR1, R2の2つ。 fkbR1が最も近い関係にあるのはputative LysR family transcriptional regulators。 Related Reference ACC P20668 PmId PMID 2548995: Positive regulation of glutamate biosynthesis in Bacillus subtilis. (J Bacteriol. , 1989) PMID 7559360: Mutations in GltC that increase Bacillus subtilis gltA expression. (J Bacteriol. , 1995) PMID 7559359: Sites required for GltC-dependent regulation of Bacillus subtilis glutamate synthase expression. (J Bacteriol. , 1995) Curator's comment: 47th(P20668) 33%, 2e-42 B.subtilis_gltC HTH-type transcriptional regulator gltC glutamate biosynthesis のpositive regulator
- fkbE (Asco_00050, AF235504 5601-6818, +): CoA-transferase family protein. 5.2 function unknown
  note: L-carnitine dehydratase
  PMID 10863099: The FK520 gene cluster of Streptomyces hygroscopicus var. ascomyceticus (ATCC 14891) contains genes for biosynthesis of unusual polyketide extender units. (Gene. , 2000) Curator's comment: FK520 gene clusterの報告。 fkbE: 3-hydroxyacyl-CoA dehydration L-carnitine dehydrataseのhomologue。 3-hydroxybutyrateへのL-carnitineの類似性から、fkbEによってコードされる酵素は3-hydroxybutyrate→crotonic acidまたは3-hydroxybutyryl-CoA→crotonyl-CoAのdehydrationを触媒することが提案される。 この反応はethylmalonyl-CoAの作成に関与する。 Family/Domain FD IPR003673 Curator's comment: [IPR003673] CoA-transferase family III (Family)
- fkbF (Asco_00060, AF235504 6808-8052, +): hypothetical protein. 5.4 hypothetical protein
  note: similar to Rhizobium trifolii MatC; dicarboxylate carrier
  PMID 10863099: The FK520 gene cluster of Streptomyces hygroscopicus var. ascomyceticus (ATCC 14891) contains genes for biosynthesis of unusual polyketide extender units. (Gene. , 2000) Curator's comment: FK520 gene clusterの報告。 fkbF: dicarboxylate carrier(?) fkbFは12TMSsのタンパク。最も近いhomologueはRhizobium trifoliiのputative dicarboxylate carrier protein。FK520合成は細胞膜を通したdicarboxylic acidの移動を要求しなそうなので、FkbFは他の機能を持っているのかもしれない。
- fkbG (Asco_00070, AF235504 8156-8824, +): putative O-methyltransferase. methoxymalonyl-ACP; 2.1 modification addition of extender units; EC 2.1.1.-
  note: O-methyl transferase
  PMID 10863099: The FK520 gene cluster of Streptomyces hygroscopicus var. ascomyceticus (ATCC 14891) contains genes for biosynthesis of unusual polyketide extender units. (Gene. , 2000) PMID 15179529: Engineered biosynthesis of 16-membered macrolides that require methoxymalonyl-ACP precursors in Streptomyces fradiae. (Appl Microbiol Biotechnol. , 2004) Curator's comment: [PMID:10863099](2000) FK520 gene clusterの報告。 fkbG: hydroxymalonyl-ACP methylation methoxymalonyl-ACP合成に関与すると相同性などから提唱している。 hydroxymalonyl-ACP→methoxymalonyl-ACP best homologyは高等植物のcaffeoyl-CoA O-methyltransferaseに対してであり、これはFkbGの基質がacyl thioester化合物であるという考えを支持する。 --- [PMID:15179529](2004) S.hygroscopicus由来fkbG-Kを導入することにより、S. fradiaeはmalonyl-CoA, methylmalonyl-CoA, ethylmalonyl-CoAに加えてmethoxymalonyl-ACPもPKS前駆体として利用できるようになることを、midecamycin PKS genes(最後から2番目の縮合ステップでmethoxymalonateを要求)の異種性発現産物で確認している。 Related Reference ACC Q8KUG5 NITE Ansam_00190 PmId PMID 11996558: Functional expression of genes involved in the biosynthesis of the novel polyketide chain extension unit, methoxymalonyl-acyl carrier protein, and engineered biosynthesis of 2-desmethyl-2-methoxy-6-deoxyerythronolide B. (J Am Chem Soc. , 2002) Curator's comment: 42nd(Q8KUG5) 60%, 1e-47 Actinosynnema pretiosum subsp. auranticum_asm17 O-methyltransferase S. lividansで、AT domainsのひとつがmethoxymalonateに特異的なATで置換されているerythromycin PKSのカセットとasm13-17を同時発現すると、予測された位置にmethoxymalonateが取り込まれた6-deoxyerythronolide Bの派生体が産生された。よって、asm13-17はmethoxymalonyl-ACP生合成に十分である。 また、
- fkbH (Asco_00080, AF235504 9884-8802, -): putative glyceroyl-ACP biosynthesis protein putative 1,3-bisphospho-D-glycerate phosphatase/glyceroyltransferase. methoxymalonyl-ACP; 2.1 modification addition of extender units
  PMID 10863099: The FK520 gene cluster of Streptomyces hygroscopicus var. ascomyceticus (ATCC 14891) contains genes for biosynthesis of unusual polyketide extender units. (Gene. , 2000) PMID 15179529: Engineered biosynthesis of 16-membered macrolides that require methoxymalonyl-ACP precursors in Streptomyces fradiae. (Appl Microbiol Biotechnol. , 2004) Curator's comment: [PMID:10863099](2000) FK520 gene clusterの報告。 fkbH: formation of glyceryl-ACP (?) fkbGHIJKは、extender unit methoxymalonyl-ACPの合成に関与する。 FkbHの機能は確立されていないが、glyceryl-ACP形成で役割を果たしているのかもしれない。 --- [PMID:15179529](2004) S.hygroscopicus由来fkbG-Kを導入することにより、S. fradiaeはmalonyl-CoA, methylmalonyl-CoA, ethylmalonyl-CoAに加えてmethoxymalonyl-ACPもPKS前駆体として利用できるようになることを、midecamycin PKS genes(最後から2番目の縮合ステップでmethoxymalonateを要求)の異種性発現産物で確認している。 Related Reference ACC Q1G727 NITE Oxzol_00080 PmId PMID 16895402: The bifunctional glyceryl transferase/phosphatase OzmB belonging to the HAD superfamily that diverts 1,3-bisphosphoglycerate into polyketide biosynthesis. (J Am Chem Soc. , 2006) Curator's comment: 13th, 66%, 1e-127 Streptomyces albus_ozmB Glyceroyl transferase/phosphatase OzmBは、まずD-3-phosphoglyceryl-S-OzmB中間体を形成するため、glycolytic poolからD-1,3-bisphosphoglycerateを隔離し、それからD-3-glyceryl-S-OzmB種を産出するためリン酸基を除去する(phosphataseとして働く)、そして最後にpolykeide生合成のためのステージをセットするためACPにglyceryl基を移動する(glyceryl transferaseとして働く)ことが実証された。 ・D-3-phosphoglycerate, ATP, Mg2+, and D-3-phosphoglycerate kinaseとOzmBのインキュベーションは、glyceryl-S-OzmBをもたらすことを質量分析で確認。 ・OzmBのglyce
- fkbI (Asco_00090, AF235504 10995-9895, -): putative oxidoreductase. methoxymalonyl-ACP; 2.1 modification addition of extender units
  note: acyl CoA dehydrogenase
  PMID 10863099: The FK520 gene cluster of Streptomyces hygroscopicus var. ascomyceticus (ATCC 14891) contains genes for biosynthesis of unusual polyketide extender units. (Gene. , 2000) PMID 14623185: Crystal structure of an Acyl-ACP dehydrogenase from the FK520 polyketide biosynthetic pathway: insights into extender unit biosynthesis. (J Mol Biol. , 2003) PMID 15179529: Engineered biosynthesis of 16-membered macrolides that require methoxymalonyl-ACP precursors in Streptomyces fradiae. (Appl Microbiol Biotechnol. , 2004) Curator's comment: [PMID: 10863099](2000) FK520 gene clusterの報告。 fkbI: glyceraldehyde-ACP C3 oxidation fkbGHIJKは、extender unit mehoxymalonyl-ACPの合成に関与する、と相同性から提唱している。 fkbIはacyl-CoA dehydrogenaseをコードし、glyceraldehyde-ACPのC3にOを付加して、-CHO → -COOHにする。 実験的に確かめられてはいない。 --- [PMID: 14623185](2003) FkbIの構造解析。foldはacyl-CoA dehydrogenasesと似ている。しかし他のacyl-CoA dehydrogenasesとのsurface and substrate-binding siteの違いから、acyl-CoAよりもacyl-ACPを基質に取るのかもしれないと言っている。 --- [PMID: 15179529](2004) S.hygroscopicus由来fkbG-Kを導入することにより、S. fradiaeはmalonyl-CoA, methylmalonyl-CoA, ethylmalonyl-CoAに加えてmethoxymalonyl-ACPもPKS前駆体として利用できるようになることを、midecamycin PKS genes(最後から2番目の縮合ステップでmethoxymalonateを要求)の異種性発現産物で確認している。 Related Reference ACC Q8KUG3 NITE Ansam_00170 PmId PMID 11960423: Identification of a set of genes involved in the formation of the substrate for the incorporation of the unusual "glycolate" chain extension unit in ansamitocin biosynthesis. (J Am Chem Soc. , 2002) PMID 11996558: Functional 
- fkbJ (Asco_00100, AF235504 11248-10988, -): putative acyl carrier protein. methoxymalonyl-ACP; 2.1 modification addition of extender units
  note: ACP
  PMID 10863099: The FK520 gene cluster of Streptomyces hygroscopicus var. ascomyceticus (ATCC 14891) contains genes for biosynthesis of unusual polyketide extender units. (Gene. , 2000) PMID 15179529: Engineered biosynthesis of 16-membered macrolides that require methoxymalonyl-ACP precursors in Streptomyces fradiae. (Appl Microbiol Biotechnol. , 2004) Curator's comment: [PMID:10863099](2000) FK520 gene clusterの報告。 fkbJ: acyl carrier protein fkbGHIJKはextender unit methoxymalonyl-ACPの合成に関与すると相同性から提唱している。 --- [PMID:15179529](2004) S.hygroscopicus由来fkbG-Kを導入することにより、S. fradiaeはmalonyl-CoA, methylmalonyl-CoA, ethylmalonyl-CoAに加えてmethoxymalonyl-ACPもPKS前駆体として利用できるようになることを、midecamycin PKS genes(最後から2番目の縮合ステップでmethoxymalonateを要求)の異種性発現産物で確認している。 Related Reference ACC Q8KUG2 NITE Ansam_00160 PmId PMID 11960423: Identification of a set of genes involved in the formation of the substrate for the incorporation of the unusual "glycolate" chain extension unit in ansamitocin biosynthesis. (J Am Chem Soc. , 2002) PMID 11996558: Functional expression of genes involved in the biosynthesis of the novel polyketide chain extension unit, methoxymalonyl-acyl carrier protein, and engineered biosynthesis of 2-desmethyl-2-methoxy-6-deoxyerythronolide B. (J Am Chem Soc. , 2002) Curator's comment: 2nd(Q8KUG2) 63%, 2e-21 Actinosynnema pretiosum subsp. auranticum_asm14 Acyl carrier protein --- [PMID:11960423](2002) CoAの代わりにSNACを使い13C-labelした2-hydroxymalonyl-SNAC or 2-methoxymalonyl-SNACを用いて取り込みを測定。側鎖前駆体isob
- fkbK (Asco_00110, AF235504 12093-11245, -): putative oxidoreductase. methoxymalonyl-ACP; 2.1 modification addition of extender units
  note: acyl CoA dehydrogenase
  PMID 10863099: The FK520 gene cluster of Streptomyces hygroscopicus var. ascomyceticus (ATCC 14891) contains genes for biosynthesis of unusual polyketide extender units. (Gene. , 2000) PMID 15179529: Engineered biosynthesis of 16-membered macrolides that require methoxymalonyl-ACP precursors in Streptomyces fradiae. (Appl Microbiol Biotechnol. , 2004) Curator's comment: [PMID:10863099](2000) FK520 gene clusterの報告。 fkbK: glyceryl-ACP C3 oxidation fkbGHIJKは、extender unit mehoxymalonyl-ACPの合成に関与する。 fkbKは3-hydroxyacyl-CoA dehydrogenaseにhomologousな酵素をコードし、glyceryl-ACPのC3からH2を取り、-CH2OH → -CHOにする。 実験的に確かめられてはいない。 --- [PMID:15179529](2004) S.hygroscopicus由来fkbG-Kを導入することにより、S. fradiaeはmalonyl-CoA, methylmalonyl-CoA, ethylmalonyl-CoAに加えてmethoxymalonyl-ACPもPKS前駆体として利用できるようになることを、midecamycin PKS genes(最後から2番目の縮合ステップでmethoxymalonateを要求)の異種性発現産物で確認している。 Related Reference ACC Q8KUG1 NITE Ansam_00150 PmId PMID 11996558: Functional expression of genes involved in the biosynthesis of the novel polyketide chain extension unit, methoxymalonyl-acyl carrier protein, and engineered biosynthesis of 2-desmethyl-2-methoxy-6-deoxyerythronolide B. (J Am Chem Soc. , 2002) Curator's comment: 13th(Q8KUG1) 62%, 2e-78 Actinosynnema pretiosum subsp. auranticum_asm13 3-hydroxyacyl-CoA dehydrogenase S. lividansで、AT domainsのひとつがmethoxymalonateに特異的なATで置換されているerythromycin PKSのカセットとasm13-17を同時発現すると、予測された位置にmethoxymalonateが取り込まれた6- deoxyerythronolide Bの派生体が産生された。よって、asm13-17はmethoxymalonyl-ACP生合成に十分である。 ACC Q7BQ74 P
- fkbL (Asco_00120, AF235504 13151-12114, -): putative lysine cyclodeaminase. L-pipecolate; 2.1 modification addition of extender units
  note: lysine cyclodeaminase
  PMID 10863099: The FK520 gene cluster of Streptomyces hygroscopicus var. ascomyceticus (ATCC 14891) contains genes for biosynthesis of unusual polyketide extender units. (Gene. , 2000) Curator's comment: FK520 gene clusterの報告。 fkbL: lysine cyclodeaminase Related Reference ACC Q54304 NITE Rapam_00190 PmId PMID 9473033: Mutational biosynthesis of novel rapamycins by a strain of Streptomyces hygroscopicus NRRL 5491 disrupted in rapL, encoding a putative lysine cyclodeaminase. (J Bacteriol. , 1998) PMID 16536560: Biosynthesis of pipecolic acid by RapL, a lysine cyclodeaminase encoded in the rapamycin gene cluster. (J Am Chem Soc. , 2006) Curator's comment: 2nd(Q54304)[Rapam_00190] 79%, 1e-140 Streptomyces hygroscopicus_rapL Lysine cyclodeaminase -- [PMID: 9473033](1998) rapLのmutant作成。L-pipecolateを加えた培地で育ったものはrapamycin産生量が回復。 -- [PMID: 16536560](2006) RapLをE.coliで過剰発現、精製、isotopically labeled substratesを使ってcyclodeaminase反応の機構的詳細(alpha-amineの減少、alpha-carbonにおけるH原子の保持)を確かめている。
- fkbC (Asco_00130, AF235504 23989-13214, -): polyketide synthase. 1.1 PKS
  note: PKS modules 5 and 6
  modules and substrates: 5 methylmalonyl-CoA; 6 methylmalonyl-CoA
  domain order (lower case is inactive): KS - AT - DH - KR - ACP - KS - AT - DH - ER - KR - ACP
  PMID 10863099: The FK520 gene cluster of Streptomyces hygroscopicus var. ascomyceticus (ATCC 14891) contains genes for biosynthesis of unusual polyketide extender units. (Gene. , 2000) Curator's comment: FK520 gene clusterの報告。 fkbC: PKS modules 5-6
- fkbB (Asco_00140, AF235504 46571-23994, -): polyketide synthase. 1.1 PKS
  note: PKS loading module through module 4
  modules and substrates: 0; 1 methylmalonyl-CoA; 2 methylmalonyl-CoA; 3 malonyl-CoA; 4 ethylmalonyl-CoA
  domain order (lower case is inactive): A - ER - PCP - KS - AT - DH - KR - ACP - KS - AT - dh - KR - ACP - KS - AT - dh - KR - ACP - KS - AT - dh - ACP
  PMID 10863099: The FK520 gene cluster of Streptomyces hygroscopicus var. ascomyceticus (ATCC 14891) contains genes for biosynthesis of unusual polyketide extender units. (Gene. , 2000) Curator's comment: FK520 gene clusterの報告。 fkbB: PKS modules L-4 fkbBのC末付近領域のgene disruptionによりFK520非検出となる。 よってこのclusterがFK520産生を担う。 Related Reference PmId PMID 11241621: Origin and True Nature of the Starter Unit for the Rapamycin Polyketide Synthase We thank Dr. Bradley S. Moore for help with the deuterium NMR experiments. This work was supported by grants from The Wellcome Trust (to J.S. and P.F.L.) and from the NIH (AI20264 to H.G.F.). (Angew Chem Int Ed Engl. , 2001) Curator's comment: Streptomyces hygroscopicus ATCC 29253での実験報告。 相当するUniProt entryなし。 Competition feeding experimentsによりrapamycin PKSの本当のstarter unitとして化合物4(4,5-dihydroxycyclohex-1-enecarboxylic acid)を同定。 NRPSとの類似性から、化合物4はPKSのLMにあるCL(carboxylic acid ligase) domainによってAMP活性化され、LMのACPに移され、それから隣接するER domainによって還元され、鎖伸長を開始するKS1 domainへ移動されると提唱されている。 化合物4が還元されたDHCHCも直接取り込まれたので、CL domainの基質特異性は広い。
- fkbO (Asco_00150, AF235504 46752-47786, +): chorismatase chorismate hydrolase. 4,5-dihydroxycyclohex-1-ene carboxylic acid; 2.2 modification addition of starter unit
  note: 9-hydroxyl oxidase
  PMID 10863099: The FK520 gene cluster of Streptomyces hygroscopicus var. ascomyceticus (ATCC 14891) contains genes for biosynthesis of unusual polyketide extender units. (Gene. , 2000) PMID 21383123: Biosynthesis of the immunosuppressants FK506, FK520, and rapamycin involves a previously undescribed family of enzymes acting on chorismate. (Proc Natl Acad Sci U S A. , 2011) PMID 24036425: Mechanistic implications for the chorismatase FkbO based on the crystal structure. (J Mol Biol. , 2014) PMID 26247872: Chorismatase Mechanisms Reveal Fundamentally Different Types of Reaction in a Single Conserved Protein Fold. (J Am Chem Soc. , 2015) Curator's comment: [PMID: 10863099](2000) FK520 gene clusterの報告。 fkbO: C9 hydroxyl oxidase PKSによって合成された中間体はFkbPによって縮合されてPKS complexから放出されると、alpha-ketoamide functionを得るためにC9がFkbDによってhydroxylateされ、FkbOによって酸化される。 実験的裏づけはなし。 -- [PMID: 21383123](2011) FK520 gene clusterのfkbOをE.coli発現、精製。 このタンパクでChorismateは(4R,5R)-4,5-dihydroxycyclohexa-1,5-dienecarboxylic acid(=DCDC)へ変換されたことを、産物解析により確認。 kinetic parametersは反応産物pyruvateをモニターして測定。 chorismate + H2O → DCDC + pyruvate rapamycin生合成において、(4R,5R)-4,5-dihydroxycyclohex-1-enecarboxylic acid(=DHCHC)がstarter unit前駆体であり、その産生にはrapKが必須なことがわかっている。 rapK deletion mutantはrapamycin非産生。 FK506 or FK520 gene cluster由来fkbOで補完され、rapamycin産生回復。 --- [PMID:24036425](2013) 結晶構造解析から、FkbOの反応モデルを提唱。 active-site変異体の活性測定でそれを確認している。
- fkbP (Asco_00160, AF235504 47783-52270, +): non-ribosomal peptide synthetase. 1.2 NRPS
  note: non-ribosomal peptide synthetase
  modules and substrates: 11 L-pipecolate; 12
  domain order (lower case is inactive): C - A - PCP - C
  PMID 10863099: The FK520 gene cluster of Streptomyces hygroscopicus var. ascomyceticus (ATCC 14891) contains genes for biosynthesis of unusual polyketide extender units. (Gene. , 2000) PMID 15835888: Elucidating the substrate specificity and condensation domain activity of FkbP, the FK520 pipecolate-incorporating enzyme. (Biochemistry. , 2005) Curator's comment: [PMID: 10863099](2000) FK520 gene clusterの報告。 fkbP: pipecolate-specific peptide synthetase --- [PMID: 15835888](2005) UniProt登録外 FkbPは4つのdomainのNRPS。 AA挿入の後、鎖を環化するのにもおそらく役立つ。 recombinant FkbPの発現と精製。FkbPはvirtoでphosphopantetheinylateされていたことを示し、そのPCP domainはL-pipecolic acidと共にうまくロードされた。 Site-directed mutagenesisで、N末adenylation domainがtransfer reactionを触媒することを確認。 FkbPのadenylation domainはpipecolate取り込みのための一次選択フィルターである。
- fkbA (Asco_00170, AF235504 52273-71463, +): polyketide synthase. 1.1 PKS
  note: PKS modules 7 through 10
  modules and substrates: 7 methoxymalonyl-ACP; 8 methoxymalonyl-ACP; 9 methylmalonyl-CoA; 10 malonyl-CoA
  domain order (lower case is inactive): KS - AT - DH - ER - KR - ACP - KS - AT - dh - KR - ACP - KS - AT - DH - ER - KR - ACP - KS - AT - ACP
  PMID 10863099: The FK520 gene cluster of Streptomyces hygroscopicus var. ascomyceticus (ATCC 14891) contains genes for biosynthesis of unusual polyketide extender units. (Gene. , 2000) PMID 11786554: A new substrate specificity for acyl transferase domains of the ascomycin polyketide synthase in Streptomyces hygroscopicus. (J Biol Chem. , 2002) Curator's comment: [PMID: 10863099](2000) FK520 gene clusterの報告。 fkbA: PKS modules 7-10 methoxymalonyl-ACPを基質に取るAT7,8を系統的に分けられないか検討しているができていない。 --- [PMID: 11786554](2002) module 8のAT domainは基質としてmalonyl- or methylmalonyl-CoAを使わない。alpha-Cで酸素を持つ基質のために特異的。
- fkbD (Asco_00180, AF235504 71460-72626, +): putative cytochrome P450. C-9 hydroxylate; 3.3 modification reduction
  note: C9 hydroxylase
  PMID 10863099: The FK520 gene cluster of Streptomyces hygroscopicus var. ascomyceticus (ATCC 14891) contains genes for biosynthesis of unusual polyketide extender units. (Gene. , 2000) Curator's comment: FK520 gene clusterの報告。 fkbD: P450 C9-hydroxylase PKSによって合成された中間体はFkbPによって縮合されてPKS complexから放出されると、alpha-ketoamide functionを得るためにC9がFkbDによってhydroxylateされ、FkbOによって酸化されると提唱。 Related Reference ACC P77977 PmId PMID 8752344: Characterization of methyltransferase and hydroxylase genes involved in the biosynthesis of the immunosuppressants FK506 and FK520. (J Bacteriol. , 1996) Curator's comment: 2nd(P77977) 89%, 0.0 Streptomyces sp.(MA6858)_fkbD Cyt P-450-9-deoxo-FK506 hydroxylase Disruption mutantを作製して実験している。 fkbDの破壊は下流にあるfkbMの合成にpolar effectを及ぼし、その結果9-deoxo-31-O-demethyl-FK506の形成をもたらす。これはFkbDをcytochrome P-450 9-deoxo-FK506 hydroxylaseとして確立し、それはFK506 and FK520 macrolactone ringのC-9におけるhydroxylationを担う。
- fkbM (Asco_00190, AF235504 72623-73405, +): C-31 O-methyltransferase. 3.2 modification methylation; EC 2.1.1.-
  note: 31-O-methyltransferase
  PMID 10863099: The FK520 gene cluster of Streptomyces hygroscopicus var. ascomyceticus (ATCC 14891) contains genes for biosynthesis of unusual polyketide extender units. (Gene. , 2000) PMID 8752344: Characterization of methyltransferase and hydroxylase genes involved in the biosynthesis of the immunosuppressants FK506 and FK520. (J Bacteriol. , 1996) Curator's comment: [PMID: 10863099](2000) FK520 gene clusterの報告。 fkbM: 31-O-methyl transferase --- [PMID: 8752344](1996) Disruption mutantを作製して実験している。
- fkbN (Asco_00200, AF235504 76200-73459, -): LuxR family transcriptional regulator. 4.1 transcriptional regulator
  PMID 10863099: The FK520 gene cluster of Streptomyces hygroscopicus var. ascomyceticus (ATCC 14891) contains genes for biosynthesis of unusual polyketide extender units. (Gene. , 2000) PMID 26608164: Interspecies Complementation of the LuxR Family Pathway-Specific Regulator Involved in Macrolide Biosynthesis. (J Microbiol Biotechnol. , 2016) Curator's comment: [PMID: 10863099](2000) FK520 gene clusterの報告。 fkbN: transcription regulator fkbNはrapamycin clusterのORF Hの近いhomologue。 ORF Hはcholesterol oxidaseのputative regulator。 --- [PMID: 26608164](2016) Streptomyces venezuelaeでのfkbNの異種性発現はpikromycin産生を拡大し、pikD deletion mutantでは補完することができる。 Related Reference ACC Q54307 NITE Rapam_00230 PmId PMID 17468238: Roles of rapH and rapG in positive regulation of rapamycin biosynthesis in Streptomyces hygroscopicus. (J Bacteriol. , 2007) PMID 26608164: Interspecies Complementation of the LuxR Family Pathway-Specific Regulator Involved in Macrolide Biosynthesis. (J Microbiol Biotechnol. , 2016) Curator's comment: BLAST id59% Streptomyces hygroscopicus_orfH Regulator of cholesterol oxidase figの様子を見る限り、ORF H = rapH rapH and rapGの遺伝子産物はそれぞれ、LAL(large ATP-binding regulators of the LuxR family) and AraCという2つの異なるfamilyのranscriptional activatorsと類似性を示す。どちらかの遺伝子の過剰発現はrapamycin生合成においてかなりの増加をもたらし、両者の削除は抗生物質産生を完全に失う。相補実験から、rapamycin生合成のためにRapG regulatorは必須であり、RapH regulatorは支持的であることが示された。rapamycin PKSのpromoterでのrapH and rapG遺伝子産物の直接的効果はreporter systemとしてchalcone synthase gene rppAを使うことが観察された。
- fkbQ (Asco_00210, AF235504 77078-76335, -): putative type II thioesterase. type II thioesterase; 1.4 Other
  note: thioesterase II
  PMID 10863099: The FK520 gene cluster of Streptomyces hygroscopicus var. ascomyceticus (ATCC 14891) contains genes for biosynthesis of unusual polyketide extender units. (Gene. , 2000) Curator's comment: FK520 gene clusterの報告。 fkbQ: type II thioesterase fkbQはtypeII thioesterases(TE-II)のhomoogueで、PKSで形成された異常産物のエディタとして働くことが提案されている。rapamycin clusterはTE-II geneを含んでおらず、FK520生合成のためのTE-IIの重要性は判定されていない。 Related Reference ACC Q7BUF9 NITE Rifam_00540 PmId PMID 19103602: Structure and functional analysis of RifR, the type II thioesterase from the rifamycin biosynthetic pathway. (J Biol Chem. , 2009) Curator's comment: 15th(Q7BUF9) 50%, 8e-59 Amycolatopsis mediterranei_rifR [Rifam_00540]type II thioesterase [PMID: 19103602](2009) RifRは、acyl-CoAsよりacyl carrier domainのphosphopantetheinyl armからのacyl unitsをhydrolysisをする(Steady-state kinetics)。 helical lidの運動が、RifR active siteへの基質のアクセスを調節する(立体構造解析)。 RifRはCoA基質よりACP基質への反応を好む。これはtype II thioesteraseがcarrier domainsから異常unitsを除くようなhousekeeping functionsをすると考えられていることに一致する。
- fkbS (Asco_00220, AF235504 77497-77075, -): putative crotonyl-CoA reductase(fragment). ethylmalonyl-CoA; 2.1 modification addition of extender units

PKS Type: PKS-NRPS hybrid
Starter Unit: 4,5-dihydroxycyclohex-1-ene carboxylic acid
Chain Length: 11
Sugar Unit: none
Classification: Other Macrocyclic Lactone
Activity: Immunosuppressive, Antifungal
Composition: C43H69NO12, Ascomycin

References
Characterization of methyltransferase and hydroxylase genes involved in the biosynthesis of the immunosuppressants FK506 and FK520. Motamedi H, Shafiee A, Cai SJ, Streicher SL, Arison BH, Miller RR. J Bacteriol. 178 (1996) 5243-8, PMID 8752344
The FK520 gene cluster of Streptomyces hygroscopicus var. ascomyceticus (ATCC 14891) contains genes for biosynthesis of unusual polyketide extender units. Wu K, Chung L, Revill WP, Katz L, Reeves CD. Gene. 251 (2000) 81-90, PMID 10863099
A new substrate specificity for acyl transferase domains of the ascomycin polyketide synthase in Streptomyces hygroscopicus. Reeves CD, Chung LM, Liu Y, Xue Q, Carney JR, Revill WP, Katz L. J Biol Chem. 277 (2002) 9155-9, PMID 11786554
Crystal structure of an Acyl-ACP dehydrogenase from the FK520 polyketide biosynthetic pathway: insights into extender unit biosynthesis. Watanabe K, Khosla C, Stroud RM, Tsai SC. J Mol Biol. 334 (2003) 435-44, PMID 14623185
Engineered biosynthesis of 16-membered macrolides that require methoxymalonyl-ACP precursors in Streptomyces fradiae. Rodriguez E, Ward S, Fu H, Revill WP, McDaniel R, Katz L. Appl Microbiol Biotechnol. 66 (2004) 85-91, PMID 15179529
Elucidating the substrate specificity and condensation domain activity of FkbP, the FK520 pipecolate-incorporating enzyme. Gatto GJ Jr, McLoughlin SM, Kelleher NL, Walsh CT. Biochemistry. 44 (2005) 5993-6002, PMID 15835888
Biosynthesis of the immunosuppressants FK506, FK520, and rapamycin involves a previously undescribed family of enzymes acting on chorismate. Andexer JN, Kendrew SG, Nur-e-Alam M, Lazos O, Foster TA, Zimmermann AS, Warneck TD, Suthar D, Coates NJ, Koehn FE, Skotnicki JS, Carter GT, Gregory MA, Martin CJ, Moss SJ, Leadlay PF, Wilkinson B. Proc Natl Acad Sci U S A. 108 (2011) 4776-81, PMID 21383123
Mechanistic implications for the chorismatase FkbO based on the crystal structure. Juneja P, Hubrich F, Diederichs K, Welte W, Andexer JN. J Mol Biol. 426 (2014) 105-15, PMID 24036425
Chorismatase Mechanisms Reveal Fundamentally Different Types of Reaction in a Single Conserved Protein Fold. Hubrich F, Juneja P, Muller M, Diederichs K, Welte W, Andexer JN. J Am Chem Soc. 137 (2015) 11032-7, PMID 26247872
Interspecies Complementation of the LuxR Family Pathway-Specific Regulator Involved in Macrolide Biosynthesis. Mo S, Yoon YJ. J Microbiol Biotechnol. 26 (2016) 66-71, PMID 26608164